Kinetic measurements of one enzymatic reaction
Enterococcus faecium: Dipeptidases (EC 3.4.13).
  forward direction; rate law Michaelis-Menten; recombinant; pH 8, 22 °C; concentration(unknown compound) 3e-07 M, kcat 4.7 ± 0.2 s^-1, concentration(D-Alanyl-D-alanine) 0.0001 to 0.05 M, kcat/Km(D-Alanyl-D-alanine) 4500 ± 200 M^-1 s^-1, Km(D-Alanyl-D-alanine) 0.001 ± 0.0001 M, Vmax 0.000205 ± 6.667e-06 mol s^-1 g^-1
Enterococcus faecium: Dipeptidases (EC 3.4.13), vanX (Q06241). Source: Overexpression, purification, and characterization of VanX, a D-, D-dipeptidase which is essential for vancomycin resistance in Enterococcus faecium BM4147 (PMID 7873524).
  forward direction; cofactor Ni2+; rate law Michaelis-Menten; recombinant; pH 8, 22 °C; concentration(Ni2+) 0.001 M, concentration(unknown compound) 1.2e-08 M, concentration(D-Alanyl-D-alanine) 0.0001 to 0.05 M, Vmax 0.0344 ± 0.00345 mol s^-1 g^-1, EC50(D-Alanyl-D-alanine) 0.021 ± 0.005 M, kcat/Km(D-Alanyl-D-alanine) 3.8e+04 ± 1e+04 M^-1 s^-1, kcat 788 ± 79 s^-1
  forward direction; cofactor Fe2+; rate law Michaelis-Menten; recombinant; pH 8, 22 °C; concentration(unknown compound) 5e-08 M, EC50(D-Alanyl-D-alanine) 0.011 ± 0.001 M, kcat/Km(D-Alanyl-D-alanine) 1.4e+04 ± 1000 M^-1 s^-1, concentration(D-Alanyl-D-alanine) 0.0001 to 0.05 M, kcat 156 ± 7 s^-1, Vmax 0.006817 ± 0.0003 mol s^-1 g^-1, concentration(Fe2+) 0.003 M
  forward direction; cofactor Co2+; rate law Michaelis-Menten; recombinant; pH 8, 22 °C; concentration(Co2+) 0.002 M, concentration(unknown compound) 2e-08 M, kcat/Km(D-Alanyl-D-alanine) 5.8e+04 ± 400 M^-1 s^-1, Vmax 0.003 ± 0.0001 mol s^-1 g^-1, kcat 69 ± 2 s^-1, Km(D-Alanyl-D-alanine) 0.0012 ± 0.0001 M, concentration(D-Alanyl-D-alanine) 0.0001 to 0.05 M
  forward direction; cofactor Zn2+; rate law Michaelis-Menten; recombinant; pH 8, 22 °C; Vmax 0.0013 ± 6.667e-05 mol s^-1 g^-1, EC50(D-Alanyl-D-alanine) 0.014 ± 0.002 M, concentration(D-Alanyl-D-alanine) 0.0001 to 0.05 M, concentration(Zn2+) 0.0005 M, kcat 30 ± 2 s^-1, kcat/Km(D-Alanyl-D-alanine) 2100 ± 300 M^-1 s^-1, concentration(unknown compound) 2e-07 M
  forward direction; inhibited by D-3-[(1-Aminoethyl)phosphonyl]-D-2-methylpropionic acid; rate law Competitive inhibition; recombinant; pH 8, 37 °C; concentration(unknown compound) 2e-06 M, concentration(D-3-[(1-Aminoethyl)phosphonyl]-D-2-methylpropionic acid) 0 to 0.005 M, concentration(D-Alanyl-D-alanine) 0.0005 to 0.02 M, Ki(D-3-[(1-Aminoethyl)phosphonyl]-D-2-methylpropionic acid) 0.0003 ± 6e-05 M
  forward direction; inhibited by 3-[(1-Aminoethyl)phosphinyl]-2-methylpropionic acid; rate law Mixed inhibition; recombinant; pH 8, 37 °C; Ki(3-[(1-Aminoethyl)phosphinyl]-2-methylpropionic acid) 1.75e-06 ± 2.2e-07 M, concentration(unknown compound) 4e-08 M, Ki(3-[(1-Aminoethyl)phosphinyl]-2-methylpropionic acid) 1.26e-06 ± 5e-07 M, concentration(D-Alanyl-D-alanine) 0.0005 to 0.02 M, concentration(3-[(1-Aminoethyl)phosphinyl]-2-methylpropionic acid) 0 to 5e-06 M
  forward direction; inhibited by D-3-[(1-Aminoethyl)phosphinyl]-2-heptylpropionic acid; rate law Mixed inhibition; recombinant; pH 8, 37 °C; concentration(D-Alanyl-D-alanine) 0.0005 to 0.02 M, Ki(D-3-[(1-Aminoethyl)phosphinyl]-2-heptylpropionic acid) 8.1e-07 ± 2.8e-07 M, concentration(D-3-[(1-Aminoethyl)phosphinyl]-2-heptylpropionic acid) 0 to 5e-06 M, Ki(D-3-[(1-Aminoethyl)phosphinyl]-2-heptylpropionic acid) 3.47e-06 ± 6.1e-07 M, concentration(unknown compound) 8e-08 M
Ochrobactrum anthropi: D-stereospecific aminopeptidase (EC 3.4.11.19).
  forward direction; pH 8, 30 °C; concentration(D-Alanyl-D-alanine) 0 to 0.1 M, Vmax 0.005433 katal g^-1, Km(D-Alanyl-D-alanine) 0.0102 M

Reaction: H2O + D-Alanyl-D-alanine <-> 2 D-Alanine (SABIO-RK)